A biochemical reaction

## Equation
2 ATP + L-Glutamine + HCO3- + H2O <=> 2 ADP + Orthophosphate + L-Glutamate + Carbamoyl phosphate

## Compounds
  H2O (C00001, H2O)
  ATP (C00002, C10H16N5O13P3)
  ADP (C00008, C10H15N5O10P2)
  Orthophosphate (C00009, H3PO4)
  L-Glutamate (C00025, C5H9NO4)
  L-Glutamine (C00064, C5H10N2O3)
  Carbamoyl phosphate (C00169, CH4NO5P)
  HCO3- (C00288, HCO3)

## Substrate-product pairs
  ATP / ADP (RC00002)
  L-Glutamate / L-Glutamine (RC00010)
  L-Glutamine / Carbamoyl phosphate (RC02750)

## Pathways
  Arginine biosynthesis (map00220)
  Pyrimidine metabolism (map00240)
  Alanine, aspartate and glutamate metabolism (map00250)
  Metabolic pathways (map01100)
  Biosynthesis of secondary metabolites (map01110)
  Biosynthesis of cofactors (map01240)

## Modules
  De novo pyrimidine biosynthesis, glutamine (+ PRPP) => UMP (M00051)
  Ornithine-ammonia cycle (M00978)

The reaction described above: HCO3-:L-glutamine amido-ligase (ADP-forming, carbamate-phosphorylating)
KEGG reaction R00575

## Enzymes
  carbamoyl-phosphate synthase (glutamine-hydrolysing) (EC 6.3.5.5)

## Orthologs
  carbamoyl-phosphate synthase (K01954)
  carbamoyl-phosphate synthase large subunit (carB, CPA2, K01955): budding yeast CPA2; Arabidopsis CARB; E. coli carB
  carbamoyl-phosphate synthase small subunit (carA, CPA1, K01956): budding yeast CPA1; Arabidopsis CARA; E. coli carA
  carbamoyl-phosphate synthase / aspartate carbamoyltransferase / dihydroorotase (CAD, K11540): human CAD
  carbamoyl-phosphate synthase / aspartate carbamoyltransferase (URA2, K11541): budding yeast URA2

## Comment
  multi-step reaction (see R00256+R10948+R10949+R01395)

## Cross-references
  RHEA: 18636
